MNXR176002: S-adenosyl-L-methionine:elongation factor 2 methyltransferase

Reaction: S-adenosyl-L-homocysteine (MNXM1102167) + 2-3-CARBOXY-3-METHYLAMMONIOPROPYL-L- (MNXM728671) = S-adenosyl-L-methionine (MNXM1363767) + 2-(3-amino-3-carboxypropyl)-L-histidine (MNXM3804)
Not balanced or not checked.
EC numbers: 2.1.1.98 (diphthine synthase)

The same reaction in each source database:
- ModelSEED rxn21735 (S-adenosyl-L-methionine:elongation factor 2 methyltransferase; RXN-11370.c; S-adenosyl-L-methionine:2-(3-carboxy-3-aminopropyl)-L-histidine methyltransferase; diphthine methyltransferase; diphthine synthase): S-Adenosyl-L-methionine + 2-(3-Carboxy-3-aminopropyl)-L-histidine = S-Adenosyl-homocysteine + H+ + 2-3-CARBOXY-3-METHYLAMMONIOPROPYL-L-
